Organism: Pseudomonas aeruginosa PAO1
General function: oxidation-reduction process
Specific function: oxidoreductase activity

Gene Ontology:
Function: oxidoreductase activity
Process: oxidation-reduction process

Protein: conserved hypothetical protein (PA2345)